Category: Hereditary Clear Cell Renal Cell Carcinoma
Organism: Homo sapiens
Source: DisGeNet, disease

Members (6):
1. FHIT, FLCN, HSPBAP1, OGG1, RNF139, SLC49A4